MNXR140211: RXN-11172.c

Reaction: cis-enol-3-oxomelilotoyl-CoA = 3-oxomelilotoyl-CoA
Mass and charge balanced.
Compounds:
- cis-enol-3-oxomelilotoyl-CoA (MNXM10113; metacycM:CPD-12114), C30H38N7O19P3S, charge -4, SMILES CC(C)(COP(=O)([O-])OP(=O)([O-])OC[C@H]1O[C@@H](N2C=NC3=C2N=CN=C3N)[C@H](O)[C@@H]1OP(=O)([O-])[O-])[C@@H](O)C(=O)NCCC(=O)NCCSC(=O)/C=C(\O)C1=C(O)C=CC=C1
- 3-oxomelilotoyl-CoA (MNXM484504; metacycM:CPD-12113), C30H38N7O19P3S, charge -4, SMILES CC(C)(COP(=O)([O-])OP(=O)([O-])OC[C@H]1O[C@@H](N2C=NC3=C2N=CN=C3N)[C@H](O)[C@@H]1OP(=O)([O-])[O-])[C@@H](O)C(=O)NCCC(=O)NCCSC(=O)CC(=O)C1=C(O)C=CC=C1

The same reaction in each source database:
- MetaCyc RXN-11172: 3-oxomelilotoyl-CoA = cis-enol-3-oxomelilotoyl-CoA
- ModelSEED rxn21458 (RXN-11172.c): 3-oxomelilotoyl-CoA = H+ + cis-enol-3-oxomelilotoyl-CoA
